MFSD4A (Homo sapiens): relations recorded in Comparative Toxicogenomics Database
This database curates links between chemicals and genes. Its gene-to-gene pairs are inferred by rule, often only because both genes are linked to the same chemical, so the cited papers may not show a direct effect.

MFSD4A is affected by Aflatoxin B2 alpha [PMID 30157460]; CGP 52608 [PMID 28238834]; N(alpha)-methyl-L-tryptophan [PMID 31054353]; Resveratrol [PMID 26667767]; aflatoxin B1 [PMID 30157460]; benzo[a]pyrene [PMID 20064835, 27901495, 32234424]; cisplatin [PMID 27392435]; ethyl methanesulfonate [PMID 23649840]; folic acid [PMID 21867686, 25629700]; formaldehyde [PMID 23649840, 27905399]; lipopolysaccharide [PMID 26667767]; methyl methanesulfonate [PMID 23649840]; nickel atom [PMID 24768652, 25583101]; propanal [PMID 26079696]; rotenone [PMID 29955902]; silicon dioxide [PMID 25895662]; triclosan [PMID 30510588]; uranium atom [PMID 15672453]; valproic acid [PMID 28001369]; zoledronic acid [PMID 24714768].
MFSD4A is in a complex with RORA.